CDP-diacylglycerol biosynthesis in Salmonella typhimurium (strain LT2 / SGSC1412 / ATCC 700720)

Class: Phospholipid metabolism

Sub-pathway: CDP-diacylglycerol from sn-glycerol 3-phosphate
Step 1 of 3: Glycerol-3-phosphate acyltransferase, gene plsB (STM4235), UniProt Q8ZKH9, EC 2.3.1.15
  sn-glycerol 3-phosphate + an acyl-CoA = a 1-acyl-sn-glycero-3-phosphate + CoA [RHEA:15325]
  Location: Cell inner membrane; Peripheral membrane protein; Cytoplasmic side
  Evidence for the pathway: by sequence model
Step 2 of 3: 1-acyl-sn-glycerol-3-phosphate acyltransferase, gene plsC (STM3173), UniProt P0A257, EC 2.3.1.51
  a 1-acyl-sn-glycero-3-phosphate + an acyl-CoA = a 1,2-diacyl-sn-glycero-3-phosphate + CoA [RHEA:19709]
  Location: Cell inner membrane; Peripheral membrane protein
